Candidate Homo sapiens genes, from OCR of the figure and alias matching: MSC, MIR27B, MIR23B, PSAP, AR, CTSD, CD36, TLR4, GC

Caption: PSAP and cancers. PSAP regulates tumor progression through diverse signaling pathways and molecular interactions. (A) In breast cancer, PSAP upregulates ERα expression via the MAPK signaling pathway, enhancing its intranuclear translocation and transcriptional activity to drive estrogen-dependent breast cancer growth. Cancer-associated fibroblasts (CAFs), differentiated under rigid extracellular matrix (ECM) conditions, secrete PSAP to activate the Akt pathway, supporting breast cancer cell proliferation while inhibiting metastasis. Additionally, the miR-23b/27b/24 cluster promotes aggressive breast cancer metastasis by directly suppressing PSAP expression. PSAP exhibits dual roles in breast cancer progression: promoting tumorigenesis in grade I tumors and suppressing metastasis in grade III tumors, highlighting its context-dependent regulatory function. (B) In ovarian cancer, inhibition of PSAP (prosaposin) by the tumor microenvironment leads to decreased secretion of thrombospondin-1 (TSP-1), enabling tumors to achieve immune evasion. The therapeutic cyclic PSAP peptide restores TSP-1 production by activating bone marrow-derived monocytes. TSP-1 binding to CD36 induces apoptosis, inhibits angiogenesis, inhibits angiogenesis, promotes macrophage infiltration, significantly suppressing tumor growth and metastasis. (C) Role of PSAP in other cancers. In prostate cancer (PCa), PSAP upregulates activity of hormone receptor (AR) and prostate-specific antigen (PSA) expression and phosphorylation, and promotes tumor growth, migration, and invasion through the integrin pathway (via β1A-integrin, Cathepsin D [CTSD], and ceramide). Sap C further stimulates urokinase-type plasminogen activator (uPA)/uPA receptor (uPAR) and c-Jun, activates the p42/44 mitogen-activated protein kinase (MAPK) and stress-activated protein kinase/c-Jun N-terminal kinase (SAPK/JNK) pathways, and suppresses apoptosis via Akt-mediated inhibition of caspase-3/7/9, thereby stimulating proliferation, migration, and invasion of PCa cells. (D) In gliomas and glioblastoma (GBM), PSAP promotes tumor invasion and epithelial–mesenchymal transition (EMT) through TLR4/NF-κB and TGF-β1/Smad pathways. In gastric cancer (GC) and colorectal cancer (CRC), high PSAP expression correlates with advanced tumor stages and poor prognosis, potentially promoting progression via immune microenvironment modulation. In gallbladder cancer (GBC), PSAP upregulation promotes proliferation and serves as an early diagnostic biomarker. In hepatocellular carcinoma (HCC), PSAP drives tumor proliferation via the circVAPA/miR-377-3p axis. In pancreatic ductal adenocarcinoma (PDAC), PSAP suppresses CD8+ T-cell infiltration to accelerate progression. In malignant pleural mesothelioma (MPM), PSAP supports tumor survival by resisting oxidative stress. In fibrosarcoma, PSAP enhances Matrix Metalloproteinase-2 (MMP-2) activity to promote invasion. Created with BioRender.com
Paper: Prosaposin: A Multifaceted Protein Orchestrating Biological Processes and Diseases. Xin Li, et al. Cells. 2025 Aug;14(15). PMC12345702, F6
Pathway figure: PSAP and cancers
